Coloration in Equine: Overview of Candidate Genes Associated with Coat Color Phenotypes
Coloration in Equine: Overview of Candidate Genes Associated with Coat Color Phenotypes. Xiaotong Liu, et al. Animals (Basel). 2024 Jun;14(12). PMC11200706, F2

Mechanism of regulation of the melanogenesis signaling pathway (eai04916) by coat-color-linked genes (MC1R, TYR, MITF, ASIP, and KIT)

Possible Homo sapiens genes, matched automatically to the figure's text: CTNNB1, MITF, TYRP1, DCT
